Phospholipid metabolism in Polynucleobacter asymbioticus (strain DSM 18221 / CIP 109841 / QLW-P1DMWA-1) (Polynucleobacter necessarius subsp. asymbioticus)

Class: Lipid metabolism

Member: Phosphate acyltransferase, gene plsX (Pnuc_0397), UniProt A4SVV3, EC 2.3.1.274
  a fatty acyl-[ACP] + phosphate = an acyl phosphate + holo-[ACP] [RHEA:42292]
  Location: Cytoplasm
  Evidence for the pathway: by sequence model
